A compound

[Properties]
- Formula: C13H16O8
- Exact mass: 300.0845
- Mol weight: 300.26

[Reactions]
- UDP-glucose + 4-Hydroxybenzoate <=> UDP + this compound (R01304, EC 2.4.1.194)
- this compound + H2O <=> 4-Hydroxybenzoate + D-Glucose (R09039, EC 3.2.1.-)

[Pathways]
- Ubiquinone and other terpenoid-quinone biosynthesis (map00130)

Name of this compound: 4-(beta-D-Glucosyloxy)benzoate
KEGG compound C03993
Also called: 4-Hydroxybenzoate-O-glucoside

[Cross-references]
- PubChem: 6706
- ChEBI: 11935 16741
- J-GLOBAL: J589.936B
